Regulated fatty acid synthesis and metabolism during cell differentiation
Mass Spectrometric Studies on Epigenetic Interaction Networks in Cell Differentiation. Lei Xiong, et al. J Biol Chem. 2011 Apr 15;286(15):13657-13668. PMC3075710, F3

Regulated fatty acid synthesis and metabolism during cell differentiation. A, IPA links ceramide synthesis with the fatty acid metabolic pathway from differential protein expression analysis data. B, an outlined pathway of the fatty acid synthesis and metabolism induced by PMA. C, ceramide levels in U937 cells treated with a series of concentrations of PMA for 72 h. PCNA, proliferating cell nuclear antigen.

Possible Homo sapiens genes, matched automatically to the figure's text: PCNA, ACSL5, FABP4, FABP5, ACSL4, CERS2, TG, C2, C6
